Regulated entity: SLAMF1
Type: protein
Organism: Homo sapiens
Identifier: Q13291
Protein name: Signaling lymphocytic activation molecule

Curated causal relations that act on it:
- FYN (Tyrosine-protein kinase Fyn) up-regulates the activity of SLAMF1 by phosphorylation at Tyr307 (QDPCTTIyVAATEPV), Tyr327 (ETNSITVyASVTLPE), Tyr281 (EKKSLTIyAQVQKPG).
  Evidence (PMID 11806999; Chlorocebus aethiops, COS-7 cell): All 3 tyrosines of CD150 (Tyr281, Tyr307, Tyr327) are phosphorylated by the src kinase Fyn. CD150 is unique among its homologues in the immunoglobulin superfamily in that it is able to bind SAP, a floating SH2 domain, in the absence of tyrosine phosphorylation. In this study, using a detailed mutagenesis mapping approach we have shown that SAP binding to CD150 is in fact bimodal. Prior to tyrosine phosphorylation, SAP binds the membrane-proximal motif surrounding Tyr281. Following tyrosine phosphorylation by tyrosine kinases such as Fyn, SAP binds additionally to the distal motif surrounding Tyr327.
- hsa-mir-146a-5p (microRNA) represses the expression of SLAMF1 by post transcriptional regulation.
  Evidence (PMID 25743066; Homo sapiens, helper T-lymphocyte): Slamf1 was further tested for direct repression by miR-146a using luciferase reporter assays. Therefore, Slamf1 is likely to be the novel direct target of miR-146a.
- MARCHF9 (E3 ubiquitin-protein ligase MARCHF9) destabilizes SLAMF1 by ubiquitination.
  Evidence (PMID 19457934; Homo sapiens, B-lymphocyte cell line): MARCH9, a member of the RING-CH family of transmembrane E3 ubiquitin ligases, down-regulates CD4, major histocompatibility complex-I (MHC), and ICAM-1 in lymphoid cells. To identify novel MARCH9 substrates, we used high throughput flow cytometry and quantitative mass spectrometry by stable isotope labeling by amino acids in cell culture (SILAC) to determine the differential expression of plasma membrane proteins in a MARCH9-expressing B cell line. This combined approach identified 13 potential new MARCH9 targets.
- LYN (Tyrosine-protein kinase Lyn) acts, with unknown effect, on SLAMF1 by phosphorylation at Tyr327 (ETNSITVyASVTLPE).
  Evidence (PMID 15315965; Homo sapiens): Cd150-mediated akt phosphorylation required syk and sh2d1a, was negatively regulated by lyn and btk, but was ship independent. Lyn directly phosphorylated y327 in cd150, but the akt pathway did not depend on cd150 tyrosine phosphorylation and cd150-shp-2 association.